Torres2019 - Contextualized P. pastoris GSMM under glucose growth and various oxygenation levels (BioModels MODEL1910040001): Transport, Golgi Apparatus
Organism: Komagataella pastoris
13 reactions and 2 genes.

- G10694 [endoplasmic Reticulum] → G10694 [Golgi Apparatus]. m7masnB transport from endoplasmic reticulum to Golgi apparatus, no gene assigned.
- (Man)1 (Ser/Thr)1 [endoplasmic Reticulum] → (Man)1 (Ser/Thr)1 [Golgi Apparatus]. O-linked mannosyl transport, Golgi, no gene assigned.
- Chitin (monomer) [Golgi Apparatus] → Chitin (monomer) [cytosol]. Chitin transport, Golgi, no gene assigned.
- Mannan [Golgi Apparatus] → Mannan [cytosol]. Mannan transport into Golgi, no gene assigned.
- GDP [Golgi Apparatus] ⇌ GDP [cytosol]. GDP intracellular transport, no gene assigned.
- GMP [Golgi Apparatus] + GDP-D-mannose [cytosol] → GMP [cytosol] + GDP-D-mannose [Golgi Apparatus]. GDP-mannose antiport, encoded by COBRAProtein315 [PAS_chr3_0916].
- UDPgalactose [cytosol] → UDPgalactose [Golgi Apparatus]. UDPgalactose transport (Golgi apparatus), encoded by COBRAProtein316 [PAS_chr2-1_0692].
- H+ [cytosol] + Phosphate [cytosol] ⇌ Phosphate [Golgi Apparatus] + H+ [Golgi Apparatus]. Orthophosphate golgi transport, no gene assigned.
- ATP [cytosol] + ADP [Golgi Apparatus] + H+ [Golgi Apparatus] ⇌ H+ [cytosol] + ADP [cytosol] + ATP [Golgi Apparatus]. ADP-ATP golgi transport, no gene assigned.
- CO2 [Golgi Apparatus] → CO2 [cytosol]. CO2 Golgi transport, no gene assigned.
- phosphatidylethanolamine, yeast-specific [Golgi Apparatus] → phosphatidylethanolamine, yeast-specific [cytosol]. phosphatidylethanolamine Golgi transport, yeast-specific, no gene assigned.
- phosphatidylserine, yeast-specific [cytosol] → phosphatidylserine, yeast-specific [Golgi Apparatus]. phosphatidylserine Golgi transport, yeast-specific, no gene assigned.
- H2O [cytosol] ⇌ H2O [Golgi Apparatus]. Water transport into golgi, no gene assigned.

Genes: COBRAProtein315, COBRAProtein316